L-arginine biosynthesis in Leptospira biflexa

Class: Amino-acid biosynthesis

Sub-pathway: L-ornithine from N(2)-acetyl-L-ornithine (linear)
Step 1 of 1: Putative acetylornithine deacetylase, gene argE, UniProt P13440, EC 3.5.1.16
  N(2)-acetyl-L-ornithine + H2O = L-ornithine + acetate [RHEA:15941]
